Reaction: Acetaldehyde + D-Xylulose 5-phosphate <-> D-Glyceraldehyde 3-phosphate + D-Erythrose (SABIO-RK)

Escherichia coli: transketolase (EC 2.2.1.1), tktA (P27302). Source: Transketolase A of Escherichia coli K12. Purification and properties of the enzyme from recombinant strains (PMID 7607225).
  D-Xylulose 5-phosphate + Acetaldehyde => D-Erythrose + D-Glyceraldehyde 3-phosphate; rate law Michaelis-Menten; recombinant; pH 8.5, 30 °C; Vmax 0.0003333 katal g^-1, Km(Acetaldehyde) 1.2 M